Regulon: BglR regulon
Species: Novosphingobium aromaticivorans DSM 12444
Database: RegPrecise 3
Biological process: Beta-glucosides utilization
Effector: Beta-glucoside; Glucose
Regulator family: LacI
Regulator locus tag: Saro_1609
Regulog: BglR - Sphingomonadales
Regulator type: Transcription factor
Regulation mode: repressor
Size: 9 genes in 2 operons
Method: comparative genomics reconstruction; positions are relative to the first gene's start codon

Regulated operons:
- bglX. Site: GTTTGAGAACGTTCACAGAA at -34 (score 5.9). Genes: bglX (Saro_1611): Beta-glucosidase (EC 3.2.1.21).
- omp(Bgl)-thl1-sapC-Sala_0917-thl2-bglA-bglR-bglT. Sites: CTGCGTGAACGTTCTCATAT at -78 (score 5.7); ATAGGTGAACGTTCACAACA at -60 (score 6). Genes: omp(Bgl) (Saro_1603): TonB-dependent outer membrane transporter for beta-glucosides; thl1 (Saro_1604): tryptophan halogenase, putative; sapC (Saro_1605): Peptide transport system permease protein sapC (TC 3.A.1.5.5); Sala_0917 (Saro_1606): Pass1-related protein; thl2 (Saro_1607): tryptophan halogenase, putative; bglA (Saro_1608): Glucan endo-1,3-beta-D-glucosidase; bglR (Saro_1609): Transcriptional regulator of beta-glucoside utilization, LacI family; bglT (Saro_1610): Putative beta-glucoside permease, MFS superfamily.
